# SLAMF interactions
KEGG network element N01967, Homo sapiens
Type: Reference

[Definition]
SLAMF == SLAMF -> ((SH2D1A,SH2D1B)+(FYN,LCK)),(SHIP,DOK,RASGAP))

[Steps]
1. SLAMF (SLAMF1, CD48, LY9, CD244, CD84, SLAMF6, SLAMF7) forms a complex with SLAMF.
2. SLAMF activates ((SH2D1A,SH2D1B)+(FYN,LCK)),(SHIP,DOK,RASGAP)) ((SH2D1A, SH2D1B)+(FYN, LCK)), ((INPP5D, INPPL1), (DOK1, DOK2), RASA1).

[Genes]
* SLAMF1; signaling lymphocytic activation molecule family member 1 (GeneID 6504)
* CD48; CD48 molecule (GeneID 962)
* LY9; lymphocyte antigen 9 (GeneID 4063)
* CD244; CD244 molecule (GeneID 51744)
* CD84; CD84 molecule (GeneID 8832)
* SLAMF6; SLAM family member 6 (GeneID 114836)
* SLAMF7; SLAM family member 7 (GeneID 57823)
* SH2D1A; SH2 domain containing 1A (GeneID 4068)
* SH2D1B; SH2 domain containing 1B (GeneID 117157)
* FYN; FYN proto-oncogene, Src family tyrosine kinase (GeneID 2534)
* LCK; LCK proto-oncogene, Src family tyrosine kinase (GeneID 3932)
* INPP5D; inositol polyphosphate-5-phosphatase D (GeneID 3635)
* INPPL1; inositol polyphosphate phosphatase like 1 (GeneID 3636)
* DOK1; docking protein 1 (GeneID 1796)
* DOK2; docking protein 2 (GeneID 9046)
* RASA1; RAS p21 protein activator 1 (GeneID 5921)

[Network maps]
* IgSF CAM signaling (nt06546)

[Pathways]
* IGSF CAM signaling (hsa04517)

[References]
* Farhangnia P et al. SLAM-family receptors come of age as a potential molecular target in cancer immunotherapy. Front Immunol 14:1174138 (2023) doi:10.3389/fimmu.2023.1174138
* Li J et al. SLAMF receptors: key regulators of tumor progression and emerging targets for cancer immunotherapy. Mol Cancer 24:145 (2025) doi:10.1186/s12943-025-02308-8
* Ishibashi M et al. Immune Functions of Signaling Lymphocytic Activation Molecule Family Molecules in Multiple Myeloma. Cancers (Basel) 13:cancers13020279 (2021) doi:10.3390/cancers13020279
* Schwartzberg PL et al. SLAM receptors and SAP influence lymphocyte interactions, development and function. Nat Rev Immunol 9:39-46 (2009) doi:10.1038/nri2456
